FEZF1 (Homo sapiens): relations recorded in Comparative Toxicogenomics Database

FEZF1 is affected by 4,4'-sulfonyldiphenol [PMID 30616060, 30951980]; Resveratrol [PMID 23557933]; acrylamide [PMID 28959563, 32763439]; arsenite(3-) [PMID 23974009]; benzo[a]pyrene [PMID 27901495]; ethylparaben [PMID 37690743]; iron dichloride [PMID 35984750].